lysophosphatidylglycerol
Homo sapiens, Comparative Toxicogenomics Database, MeSH C026223

Lysophosphatidylglycerol results in decreased activity of protein:
- PON1 (PMID 15375178)

Interactions in context:
- lysophosphatidylglycerol inhibits the reaction [PON1 protein results in increased hydrolysis of Paraoxon] (PMID 15375178)

Effects on cell and tissue processes:
- [mono-(2-ethylhexyl)phthalate affects glycerophospholipid biosynthetic process] which affects the abundance of lysophosphatidylglycerol, in Placenta, Trophoblasts, Cells, Cultured (PMID 30810372)
